Class: ion channel

Ligands:
- Endogenous: Ca2+ (inhibitor, non-selective; human; blocked by raising external Ca2+)
- Approved drug: flufenamic acid (inhibitor, non-selective; human)
- carbenoxolone (inhibitor, non-selective; human)
- octanol (inhibitor, non-selective; human)

Target: Cx32
Family: Connexins and Pannexins
Genes: human GJB1; mouse Gjb1; rat Gjb1